Roles of WNT and Notch in CD133+cell cycle regulation (By Figdraw
Unveiling the impact of CD133 on cell cycle regulation in radio- and chemo-resistance of cancer stem cells. Luyao Wu, et al. Front Public Health. 2025;13(NA). PMC11839412, F2

The roles of WNT and Notch in CD133+cell cycle regulation (By Figdraw.). CD133 directly modulates CSCs' cell cycle through the WNT/β-catenin and Notch signaling pathways. In the WNT/β-catenin pathway, EZH2 activates WNT signaling by downregulating P21, promoting the G1/S phase transition. Hypoxia-induced GLT8D1 binds CD133 to activate WNT signaling and drive tumorigenesis. The WNT inhibitor XAV939 reduces CD133 expression and induces G0/G1 phase arrest. In the Notch pathway, Notch regulates CD133 via HES1, influencing the cell cycle. Notch inhibition decreases CD133 expression and induces G0/G1 arrest. Notch target genes include CCND1, P21, and MYC. TRPM7 upregulates CD133 and activates Notch signaling, while leptin (LEP) enhances Notch receptor expression to promote CD133 and accelerate S phase progression. ALDH1A1 upregulation inhibits Notch signaling and promotes G1 arrest in lung adenocarcinoma stem cells

Text mining of the figure suggests these Homo sapiens genes: GLT8D1, EZH2, APC, ALDH1A1, HES1, TRPM7, CCND1, MYC, LEP
